Organism: Pseudomonas aeruginosa PAO1
General function: Involved in transferase activity, transferring acyl groups, acyl groups converted into alkyl on transfer
Specific function: Acetyl-CoA + H(2)O + oxaloacetate = citrate + CoA

Pathways
Citrate cycle (TCA cycle) (pae00020); Glyoxylate and dicarboxylate metabolism (pae00630); Metabolic pathways (pae01100); Microbial metabolism in diverse environments (pae01120)

Metabolites
Acetyl-CoA; Citric acid; Coenzyme A; Hydrogen ion; Oxalacetic acid; Water

Gene Ontology
Component: cell part; cytoplasm; intracellular part
Function: catalytic activity; citrate (Si)-synthase activity; transferase activity; transferase activity, transferring acyl groups; transferase activity, transferring acyl groups, acyl groups converted into alkyl on transfer
Process: acetyl-CoA catabolic process; acetyl-CoA metabolic process; carbohydrate metabolic process; cellular carbohydrate metabolic process; cellular metabolic process; coenzyme metabolic process; cofactor metabolic process; metabolic process; primary metabolic process; tricarboxylic acid cycle

Protein: Citrate synthase (gltA, PA1580)